 (BioModels MODEL2408040001): Anaplerotic Reactions
Organism: an unnamed organism
8 reactions and 9 genes.

1. Isocitrate lyase (ICL), EC 4.1.3.1
   Isocitrate → Glyoxylate + Succinate  (cytoplasm)
   Genes: SCO0982

2. malate synthase (MALS), EC 4.1.3.2
   H2O + Acetyl-CoA + Glyoxylate → CoA + H+ + L-Malate  (cytoplasm)
   Genes: SCO0983 or SCO6243

3. malic enzyme (NAD) (ME1), EC 1.1.1.38
   NAD+ + L-Malate → NADH + CO2 + Pyruvate  (cytoplasm)
   Genes: SCO2951

4. malic enzyme (NADP) (ME2), EC 1.1.1.40
   NADP+ + L-Malate → NADPH + CO2 + Pyruvate  (cytoplasm)
   Genes: SCO5261

5. inorganic diphosphatase (PPA), EC 3.6.1.1
   H2O + Diphosphate → H+ + 2 Phosphate  (cytoplasm)
   Genes: SCO3409

6. inorganic diphosphatase (one proton translocation) (PPA_1), EC 3.6.1.1
   H2O [cytoplasm] + Diphosphate [cytoplasm] → 2 Phosphate [cytoplasm] + H+ [extracellular]
   Genes: SCO3547

7. phosphoenolpyruvate carboxykinase (GTP) (PEPCK), EC 4.1.1.32
   Oxaloacetate + GTP → CO2 + GDP + Phosphoenolpyruvate  (cytoplasm)
   Genes: SCO4979

8. phosphoenolpyruvate carboxylase (PPC), EC 4.1.1.31
   H2O + CO2 + Phosphoenolpyruvate → H+ + Oxaloacetate + Phosphate  (cytoplasm)
   Genes: SCO3127

Genes: SCO0982, SCO0983, SCO6243, SCO2951, SCO5261, SCO4979, SCO3409, SCO3547, SCO3127